1,6-bis(cyclohexyloximinocarbonyl)hexane
organism not stated, Comparative Toxicogenomics Database, MeSH C036535

1,6-bis(cyclohexyloximinocarbonyl)hexane results in decreased activity of protein:
- DAGLA, DAGLB (PMID 18657971)
